Synthetic pathway for preparation of compounds 4a-4l
Synthesis and evaluation of anticonvulsant activity of (Z)-4-(2-oxoindolin-3-ylideneamino)-N-phenylbenzamide derivatives in mice. Marzieh Rahmani Khajouei, et al. Res Pharm Sci. 2018 Jun;13(3):262-272. PMC5921406, S1
